Organism: Homo sapiens
Source: CORUM
Cell line: tsA-201 cells
Purification: coimmunoprecipitation
Reference: PMID 19887453

Subunits (2):
- OPRM1 (opioid receptor mu 1): Mu-type opioid receptor
- OPRL1 (opioid related nociceptin receptor 1): Nociceptin receptor

Complex: OPRL1-OPRM1 complex
In cells expressing either one of the opioid receptors together with ORL1, prolonged ORL1 receptor activation via nociceptin application resulted in internalization of the opioid receptors. Conversely, mu-, delta-, and kappa-opioid receptor activation with the appropriate ligands triggered the internalization of ORL1. The mu-opioid receptor/ORL1 receptor heterodimers were shown to associate with N-type calcium channels, with activation of mu-opioid receptors triggering N-type channel internalization, but only in the presence of ORL1. Furthermore, the formation of opioid receptor/ORL1 receptor heterodimers attenuated the ORL1 receptor-mediated inhibition of N-type channels, in part because of constitutive opioid receptor activity (PMID: 19887453).
Functions: G protein-coupled receptor signaling pathway; sensory perception of pain; receptor internalization; G protein-coupled opioid receptor signaling pathway
